F7: pathway-derived functional interactions
Reactome functional interaction network. Organism: Homo sapiens.

- F7 acts on [catalysis] F9.
- F7 acts on and is acted on by [catalysis, same complex, shared input] F10.
- F7 is acted on by [catalysis] FURIN, GGCX.
- F7 is functionally linked, without direction, to [same complex, shared input] F3, TFPI.